Target: MXRA8
Organism: Homo sapiens
Identifier: Q9BRK3
Protein name: Matrix remodeling-associated protein 8

Regulation collected from pathway and interaction resources:
AR (Androgen receptor) regulates transcription of MXRA8 [HTRIdb; PMID 20610535]

Intercellular roles and location: adhesion, cell adhesion, cell surface, intracellular, plasma membrane, plasma membrane transmembrane, tight junction, transmembrane, transmembrane predicted